A disintegrin and metalloproteinase with thrombospondin motifs 4 (gene ADAMTS4, UniProt Q9TT93, BMDBP00820)

Organism: Bos taurus
Type: enzyme
EC: 3.4.24.82
General function: Involved in metalloendopeptidase activity
Specific function: Cleaves aggrecan, a cartilage proteoglycan, and may be involved in its turnover. May play an important role in the destruction of aggrecan in arthritic diseases. Cleaves aggrecan at the '392-Glu-|-Ala-393' site.

Associated metabolites
L-Cysteine; Zinc